Clear cell sarcoma of kidney
Organism: Homo sapiens
Source: DisGeNet, disease

Members (6):
BCOR, IRX2, NUTM2B, NUTM2E, TERT, YWHAE